Curated chemical-gene interactions, Comparative Toxicogenomics Database
Organism: Mus musculus

Interactions in context:
- GSTA4 protein results in decreased susceptibility to the compound (PMID 9073611)

Compound: phosphatidylcholine hydroperoxide (MeSH C057590)
